Integration of the tricarboxylic acid (TCA) cycle with cAMP signaling and Sfl2 pathways in the regulation of CO2 sensing and hyphal development in Candida albicans
Integration of the tricarboxylic acid (TCA) cycle with cAMP signaling and Sfl2 pathways in the regulation of CO2 sensing and hyphal development in Candida albicans. Li Tao, et al. PLoS Genet. 2017 Aug;13(8):e1006949. PMC5567665, Fig 1

Metabolic enzymes are indicated by numbers 1 to 20. (1) Citrate synthase, Cit1. (2 and 3) Aconitase, Aco1, Aco2. (4 and 5) Isocitrate dehydrogenase, Idh1, Idh2. (6 and 7) α-Ketoglutarate dehydrogenase, Kgd1, Kgd2. (8 and 9) Succinate-CoA ligase, Lsc1, Lsc2. (10, 11, and 12) Succinate dehydrogenase, Sdh2, Sdh3, Sdh4. (13 and 14) Fumarate hydratase, Fum11, Fum12. (15) Malate dehydrogenase, Mdh1-1. (16) Malate dehydrogenase, Mdh1-3. (17) Isocitrate lyase, Icl1. (18) Malate synthase, Mls1. (19) Phosphoenolpyruvate carboxykinase, Pck1. (20) Pyruvate carboxylase, Pyc2. Color codes for the levels of cell growth rates (G, according to the data of YPD medium at 37°C, and Figs) and hyphal development (H, according to the data of YPD + serum medium at 37°C, ) are also indicated.

Automatic matches of the figure's words to Homo sapiens gene names (unchecked): MDH1, MDH2, ACO1, ACO2, IDH1, IDH2
